One subsystem of Recon3D, a genome-scale metabolic model of Homo sapiens: 453 reactions and 49 genes (part 2 of 2).

207. HMR 2661
   L-Carnitine [cytosol] + Vaccenyl carnitine [mitochondria] ⇌ L-Carnitine [mitochondria] + Vaccenyl carnitine [cytosol]
   Genes: SLC22A9 or SLC22A1 or SLC25A20 or SLC25A29 or SLC22A4

208. Carnitine O-Acetyltransferase
   13Z-Octadecenoyl Coenzyme A + L-Carnitine ⇌ CoA + Octadecenoyl carnitine  (mitochondria)
   Genes: CRAT or CPT2

209. Carnitine transferase
   CoA + Vaccenyl carnitine ⇌ L-Carnitine + Vaccenyl coenzyme A  (mitochondria)
   Genes: CRAT or CPT2
   MetaNetX MNXR105178

210. HMR 2740
   10Z,13Z,16Z,19Z-Docosatetraenoylcarnitine [cytosol] + L-Carnitine [mitochondria] ⇌ 10Z,13Z,16Z,19Z-Docosatetraenoylcarnitine [mitochondria] + L-Carnitine [cytosol]
   Genes: SLC22A9 or SLC22A1 or SLC25A20 or SLC25A29 or SLC22A4

211. Carnitine O-Acetyltransferase
   All-cis-10,13,16,19-docosatetraenoyl-CoA + L-Carnitine ⇌ 10Z,13Z,16Z,19Z-Docosatetraenoylcarnitine + CoA  (mitochondria)
   Genes: CRAT or CPT2

212. Transport of 3aib D into mitochondria
   D-3-Amino-isobutanoate [cytosol] ⇌ D-3-Amino-isobutanoate [mitochondria]
   MetaNetX MNXR94852

213. Glutamate semi-aldehyde transport, mitochondrial
   L-Glutamate 5-semialdehyde [mitochondria] ⇌ L-Glutamate 5-semialdehyde [cytosol]
   MetaNetX MNXR100278

214. Transport of dCTP into mitochondria
   DCTP [cytosol] → DCTP [mitochondria]
   MetaNetX MNXR97205

215. Transport of dGTP into mitochondria
   DGTP [cytosol] → DGTP [mitochondria]
   MetaNetX MNXR97328

216. Transport of dTTP into mitochondria
   DTTP [cytosol] → DTTP [mitochondria]
   MetaNetX MNXR97810

217. Transport of ubiquinol into cytosol
   Ubiquinol-10 [mitochondria] ⇌ Ubiquinol-10 [cytosol]
   MetaNetX MNXR103390

218. Nad transport, mitochondrial
   NAD+ [cytosol] ⇌ NAD+ [mitochondria]
   MetaNetX MNXR101900

219. Diphopshate transporter, mitochondrial
   Diphosphate [cytosol] ⇌ Diphosphate [mitochondria]
   MetaNetX MNXR103112

220. Transport of N-Acetylmethionine, Intracellular
   N-Acetylmethionine [cytosol] ⇌ N-Acetylmethionine [mitochondria]

221. Intra-Cellular Transport of Acetyl-Threonine
   Acetyl-Threonine [mitochondria] ⇌ Acetyl-Threonine [cytosol]

222. Transport of Acetyl Isoleucine, Intracellular
   Acetyl Isoleucine (Chemspider Id: 9964364) [mitochondria] ⇌ Acetyl Isoleucine (Chemspider Id: 9964364) [cytosol]

223. Transport of Acetyl Leucine, Intracellular
   N-Acetylleucine [mitochondria] ⇌ N-Acetylleucine [cytosol]

224. Transport of Acetyl Homoserine, Intracellular
   Acetylhomoserine [mitochondria] ⇌ Acetylhomoserine [cytosol]

225. Transport of Phenylacetylglycine, Mitochondrial
   Phenylacetylglycine [mitochondria] ⇌ Phenylacetylglycine [cytosol]

226. Transport of Hexanoate (N-C6:0), Mitochondrial
   Hexanoate (n-C6:0) [mitochondria] ⇌ Hexanoate (n-C6:0) [cytosol]

227. Phenylacetaldehyde transport  mitochondrial
   Phenylacetaldehyde [cytosol] ⇌ Phenylacetaldehyde [mitochondria]
   MetaNetX MNXR102312

228. Intracellular Transport of Benzoate
   Benzoate [cytosol] ⇌ Benzoate [mitochondria]

229. Transport of Phosphatidate, Mitochondrial
   Phosphatidic acid (homo sapiens) [cytosol] ⇌ Phosphatidic acid (homo sapiens) [mitochondria]

230. Transport of Methylmalonate, Mitochondrial
   Methylmalonate [mitochondria] ⇌ Methylmalonate [cytosol]

231. Transport of 3-Hydroxy-Isobutyrate, Mitochondrial
   3-Hydroxy-2-methylpropanoate [mitochondria] → 3-Hydroxy-2-methylpropanoate [cytosol]

232. Transport of N-Acetyl-L-Glutamate, Mitochondrial
   N-Acetyl-L-glutamate [cytosol] ⇌ N-Acetyl-L-glutamate [mitochondria]

233. Transport of Lipoamide, Mitochondrial
   H+ [mitochondria] + Lipoamide [mitochondria] ⇌ H+ [cytosol] + Lipoamide [cytosol]

234. Transport of L-Homoserine, Mitochondrial
   L-Homoserine [mitochondria] ⇌ L-Homoserine [cytosol]

235. Transport of Phosphatidylglycerol, Endoplasmatic Reticulum
   Phosphatidylglycerol (homo sapiens) [mitochondria] ⇌ Phosphatidylglycerol (homo sapiens) [cytosol]

236. Formimidoyltransferase cyclodeaminase reversible, EC 4.3.1.4
   5-Formiminotetrahydrofolate + 2 H+ ⇌ 5,10-Methenyltetrahydrofolate + Ammonium  (cytosol)
   Genes: FTCD or FTCD
   Rhea 22737, 22736; KEGG R02302; MetaNetX MNXR99667

237. Transport of 4-Hydroxy-Butyrate, Mitochondrial
   4-Hydroxy-Butyrate [mitochondria] → 4-Hydroxy-Butyrate [cytosol]

238. Transport of Phenylpyruvate via Proton Symport, Mitochondrial
   H+ [mitochondria] + Phenylpyruvate [mitochondria] ⇌ H+ [cytosol] + Phenylpyruvate [cytosol]
   Genes: MPC1 and MPC2

239. 2-Methylbutyrylglycine Transport, Mitochondrial
   2-methylbutyrylglycine [mitochondria] → 2-methylbutyrylglycine [cytosol]

240. 3-Methyl-Crotonyl-Glycine Transport, Mitochondrial
   3-methylcrotonoylglycine [mitochondria] → 3-methylcrotonoylglycine [cytosol]

241. Transport of 7, 10, 13-Hexadecatrienoic Acid into Cytosol
   H+ [cytosol] + (Z,Z,Z)-7,10,13-Hexadecatrienoic Acid [mitochondria] → H+ [mitochondria] + (Z,Z,Z)-7,10,13-Hexadecatrienoic Acid [cytosol]
   Genes: UCP1

242. Isovalerylglycine Transport, Mitochondrial
   Isovalerylglycine [mitochondria] → Isovalerylglycine [cytosol]

243. Transport of Isobutyrylglycine into Cytosol
   Isobutyrylglycine [mitochondria] → Isobutyrylglycine [cytosol]

244. Transport of Trans-4-Coumarate, Mitochondrial
   Trans 4 Hydroxycinnamate [mitochondria] ⇌ Trans 4 Hydroxycinnamate [cytosol]

245. 4 Hydroxybenzoate mitochondrial transport
   4-Hydroxybenzoate [cytosol] ⇌ 4-Hydroxybenzoate [mitochondria]
   MetaNetX MNXR95013

246. Transport of Succinic Semialdehyde, Mitochondrial
   Succinic semialdehyde [mitochondria] ⇌ Succinic semialdehyde [cytosol]

247. Transport of 2-Methyl-3-Oxo-Valerate, Mitochondrial
   2-Methyl-3-Oxo-Valerate [mitochondria] → 2-Methyl-3-Oxo-Valerate [cytosol]

248. Transport of Gd3, Mitochondrial
   GD3 (homo sapiens) [cytosol] → GD3 (homo sapiens) [mitochondria]

249. Fatty Acid Intracellular Transport, Mitochondrial
   Tetracosapentaenoyl coenzyme A, n-3 [cytosol] ⇌ Tetracosapentaenoyl coenzyme A, n-3 [mitochondria]

250. Transport of 3-Methyl-Glutaconate, Mitochondrial
   3-Methyl-Glutaconate [mitochondria] → 3-Methyl-Glutaconate [cytosol]

251. HMR 0166
   Pentanoyl Coenzyme A [cytosol] ⇌ Pentanoyl Coenzyme A [mitochondria]

252. HMR 0172
   Heptanoyl Coenzyme A [cytosol] ⇌ Heptanoyl Coenzyme A [mitochondria]

253. HMR 0178
   Nonanoyl Coenzyme A [cytosol] ⇌ Nonanoyl Coenzyme A [mitochondria]

254. Transport of Propionyl-Glycine, Mitochondrial
   Propionyl-Glycine [mitochondria] → Propionyl-Glycine [cytosol]

255. HMR 0587
   Cardiolipin (homo sapiens) [cytosol] ⇌ Cardiolipin (homo sapiens) [mitochondria]

256. HMR 1284
   10,11-dihydro-12-epi-leukotriene B4 [cytosol] ⇌ 10,11-dihydro-12-epi-leukotriene B4 [mitochondria]

257. HMR 1744
   5Beta-Cholestan-3Alpha,7Alpha,12Alpha,24(S)-Tetrol [cytosol] → 5Beta-Cholestan-3Alpha,7Alpha,12Alpha,24(S)-Tetrol [mitochondria]

258. HMR 1745
   5Beta-Cholestane-3Alpha,7Alpha,24-Triol [cytosol] → 5Beta-Cholestane-3Alpha,7Alpha,24-Triol [mitochondria]

259. HMR 1753
   3,7,24THCA [mitochondria] → 3,7,24THCA [cytosol]

260. 7Alpha-Hydroxycholest-4-En-3-One 12Alpha-Hydroxylase
   3alpha,7alpha,12alpha-Trihydroxy-5beta-cholestanoyl-CoA [cytosol] ⇌ 3alpha,7alpha,12alpha-Trihydroxy-5beta-cholestanoyl-CoA [mitochondria]
   Genes: CYP8B1

261. Cholate Coenzyme A Ligase
   Cholate c [mitochondria] → Cholate c [cytosol]
   Genes: SLC27A5 or SLC27A2

262. HMR 4266
   NMN [cytosol] ⇌ NMN [mitochondria]

263. HMR 4756
   Protoporphyrin [cytosol] ⇌ Protoporphyrin [mitochondria]
   Genes: ABCB6

264. Vacuolar amino acid transporter (gln-L), mitochondrial
   L-Glutamine [cytosol] + H+ [cytosol] → L-Glutamine [mitochondria] + H+ [mitochondria]
   MetaNetX MNXR100260

265. HMR 6408
   Dihydrolipoamide [cytosol] + H+ [cytosol] ⇌ Dihydrolipoamide [mitochondria] + H+ [mitochondria]

266. Deoxycytidine facilated transport in mitochondria
   Deoxycytidine [cytosol] ⇌ Deoxycytidine [mitochondria]
   Genes: SLC29A1 or SLC29A2
   MetaNetX MNXR97208

267. 25-hydroxyvitamin D3 transport in mitochondria
   25-Hydroxyvitamin D3 [cytosol] → 25-Hydroxyvitamin D3 [mitochondria]
   MetaNetX MNXR94739

268. 5-glutamyl-10FTHF transport, mitochondrial
   10-formyltetrahydrofolate-[Glu](5) [mitochondria] → 10-formyltetrahydrofolate-[Glu](5) [cytosol]
   MetaNetX MNXR94668

269. 6-glutamyl-10FTHF transport, mitochondrial
   10-formyltetrahydrofolate-[Glu](6) [mitochondria] → 10-formyltetrahydrofolate-[Glu](6) [cytosol]
   MetaNetX MNXR94669

270. 7-glutamyl-10FTHF transport, mitochondrial
   10-formyltetrahydrofolate-[Glu](7) [mitochondria] → 10-formyltetrahydrofolate-[Glu](7) [cytosol]
   MetaNetX MNXR94670

271. 11-deoxycortisol intracellular transport
   11docrtsl c [cytosol] ⇌ 11docrtsl c [mitochondria]
   MetaNetX MNXR94673

272. 11-deoxycorticosterone intracellular transport
   11-Deoxycorticosterone [cytosol] ⇌ 11-Deoxycorticosterone [mitochondria]
   MetaNetX MNXR94674

273. 4 aminobutanoate mitochondrial transport via diffusion
   4-Aminobutanoate [cytosol] ⇌ 4-Aminobutanoate [mitochondria]
   Rhea 35035, 35036; MetaNetX MNXR94993

274. 4-methylpentanal transport (mitochondria)
   4-Methylpentanal [cytosol] ⇌ 4-Methylpentanal [mitochondria]
   MetaNetX MNXR95036

275. 6-glutamyl-DHF transport,m mitochondrial
   Haxglutamyl folate (DHF) [mitochondria] → Haxglutamyl folate (DHF) [cytosol]
   MetaNetX MNXR95096

276. 6-glutamyl-THF transport,m mitochondrial
   Hexaglutamyl folate (THF) [mitochondria] → Hexaglutamyl folate (THF) [cytosol]
   MetaNetX MNXR95105

277. 7-glutamyl-THF transport,m mitochondrial
   Heptaglutamyl folate (THF) [mitochondria] → Heptaglutamyl folate (THF) [cytosol]
   MetaNetX MNXR95112

278. Acetoacetate mitochondrial transport via H+ symport
   Acetoacetate [cytosol] + H+ [cytosol] ⇌ Acetoacetate [mitochondria] + H+ [mitochondria]
   Genes: SLC16A1
   MetaNetX MNXR95207

279. Acetaldehyde mitochondrial diffusion
   Acetaldehyde [mitochondria] ⇌ Acetaldehyde [cytosol]
   MetaNetX MNXR95212

280. Acetone mitochondrial transport via proton symport
   Acetone [cytosol] + H+ [cytosol] ⇌ Acetone [mitochondria] + H+ [mitochondria]
   Genes: SLC16A1
   MetaNetX MNXR95230

281. Free Diffusion
   Acetone [mitochondria] → Acetone [extracellular space]

282. Acetate mitochondrial transport via proton symport
   Acetate [cytosol] + H+ [cytosol] ⇌ Acetate [mitochondria] + H+ [mitochondria]
   MetaNetX MNXR95429

283. L-asparagine transport, mitochondrial
   L-Asparagine [cytosol] → L-Asparagine [mitochondria]
   MetaNetX MNXR96069

284. ADP/ATP transporter, mitochondrial, EC 2.7.4.6
   ADP [cytosol] + ATP [mitochondria] → ADP [mitochondria] + ATP [cytosol]
   Genes: SLC25A4 or SLC25A6 or SLC25A5
   Rhea 34999, 35000; KEGG R00124; MetaNetX MNXR96123

285. Beta-alanine transport, mitochondria
   Beta-Alanine [cytosol] ⇌ Beta-Alanine [mitochondria]
   MetaNetX MNXR95682

286. Butyrate mitochondrial transport via proton symport, reversible
   Butyrate (n-C4:0) [cytosol] + H+ [cytosol] ⇌ Butyrate (n-C4:0) [mitochondria] + H+ [mitochondria]
   Genes: SLC16A1
   MetaNetX MNXR96353

287. Choline transport via diffusion (cytosol to mitochondria)
   Choline [cytosol] ⇌ Choline [mitochondria]
   Rhea 32753, 32754; MetaNetX MNXR96693

288. Corticosterone intracellular transport
   Corticosterone [cytosol] ⇌ Corticosterone [mitochondria]
   MetaNetX MNXR96918

289. Cytidine facilated transport in mitochondria
   Cytidine [cytosol] ⇌ Cytidine [mitochondria]
   Genes: SLC29A1
   MetaNetX MNXR97043

290. D lactate transport  mitochondrial
   H+ [cytosol] + D-Lactate [cytosol] ⇌ H+ [mitochondria] + D-Lactate [mitochondria]
   Genes: SLC16A1
   MetaNetX MNXR97838

291. DATP transport via ATP antiport
   ATP [mitochondria] + DATP [cytosol] → ATP [cytosol] + DATP [mitochondria]
   Genes: SLC25A19
   MetaNetX MNXR97645

292. DTTP transport via ATP antiport
   ATP [mitochondria] + DTTP [cytosol] → ATP [cytosol] + DTTP [mitochondria]
   Genes: SLC25A19
   MetaNetX MNXR97657

293. DGTP transport via ADP antiport
   ADP [mitochondria] + DGTP [cytosol] → ADP [cytosol] + DGTP [mitochondria]
   Genes: SLC25A19
   MetaNetX MNXR97671

294. Postulated transport reaction
   L 2 Aminoadipate 6 semialdehyde [cytosol] + L 2 Aminoadipate [mitochondria] ⇌ L 2 Aminoadipate 6 semialdehyde [mitochondria] + L 2 Aminoadipate [cytosol]
   MetaNetX MNXR106331

295. S Adenosyl L methionine reversible transport  mitochondrial
   S-Adenosyl-L-methionine [cytosol] ⇌ S-Adenosyl-L-methionine [mitochondria]
   MetaNetX MNXR95809

296. S-Adenosyl-L-methionine reversible transport, mitochondrial
   S-Adenosyl-L-homocysteine [mitochondria] + S-Adenosyl-L-methionine [cytosol] ⇌ S-Adenosyl-L-homocysteine [cytosol] + S-Adenosyl-L-methionine [mitochondria]
   Genes: SLC25A26 or SLC25A26 or SLC25A26
   MetaNetX MNXR95811

297. S adenosyl L homocysteine reversible transport  mitochondrial
   S-Adenosyl-L-homocysteine [cytosol] ⇌ S-Adenosyl-L-homocysteine [mitochondria]
   MetaNetX MNXR95626

298. Intra-Cellular Transport of Acetyl-Glycine
   Acetyl-Glycine [mitochondria] ⇌ Acetyl-Glycine [cytosol]

299. Transport of dATP into mitochondria
   DATP [cytosol] → DATP [mitochondria]
   MetaNetX MNXR97176

300. Dihydroxyacetone phosphate transport  mitochondrial
   Dihydroxyacetone phosphate [mitochondria] → Dihydroxyacetone phosphate [cytosol]
   MetaNetX MNXR97366

301. Transport of ubiquinone into mitochondria
   Ubiquinone-10 [cytosol] ⇌ Ubiquinone-10 [mitochondria]
   MetaNetX MNXR97066

302. Transport of L-Saccharopinate, Intracellular
   L Saccharopine [cytosol] ⇌ L Saccharopine [mitochondria]

303. Transport of Prostaglandin A2, Intracellular
   Prostaglandin A2 [mitochondria] ⇌ Prostaglandin A2 [cytosol]

304. Intracellular Transport for Benzoyl-Glycine
   N-Benzoylglycine [mitochondria] ⇌ N-Benzoylglycine [cytosol]

305. 5,10-Methylenetetrahydrofolate transport from the cytosol to the mitochondria
   5,10-Methylenetetrahydrofolate [cytosol] ⇌ 5,10-Methylenetetrahydrofolate [mitochondria]
   MetaNetX MNXR101630

306. Transport of 2-Methyl-3-Oxopropanoate, Mitochondrial
   2-Methyl-3-oxopropanoate [cytosol] → 2-Methyl-3-oxopropanoate [mitochondria]

307. Glycolate transport, mitochondria
   Glycolate [cytosol] ⇌ Glycolate [mitochondria]
   Rhea 29448, 29450; MetaNetX MNXR100333

308. Transport of 3-(4-Hydroxyphenyl)Lactate, Mitochondrial
   3 4 Hydroxyphenyl lactate [cytosol] + H+ [cytosol] ⇌ 3 4 Hydroxyphenyl lactate [mitochondria] + H+ [mitochondria]

309. Transport of 3-Hydroxypropionate, Mitochondrial
   3-Hydroxypropanoate [cytosol] ⇌ 3-Hydroxypropanoate [mitochondria]

310. Transport of Phosphatidyl Glycerol Phosphate, Mitochondrial
   Phosphatidyl glycerol phosphate (homo sapiens) [mitochondria] ⇌ Phosphatidyl glycerol phosphate (homo sapiens) [cytosol]

311. Transport of Prostaglandin E2, Mitochondrial
   Prostaglandin E2 [mitochondria] ⇌ Prostaglandin E2 [cytosol]

312. Transport of N-Acetyl-L-Cysteine into Cytosol
   N-acetyl-L-cysteine [mitochondria] ⇌ N-acetyl-L-cysteine [cytosol]

313. Agmatine transport from cytosol to the mitochondria
   Agmatine [cytosol] ⇌ Agmatine [mitochondria]

314. Butanoyl-CoA transport (mitochondria)
   Butanoyl-CoA [cytosol] → Butanoyl-CoA [mitochondria]
   MetaNetX MNXR99124

315. HMR 0182
   Decanoyl-CoA (n-C10:0CoA) [cytosol] ⇌ Decanoyl-CoA (n-C10:0CoA) [mitochondria]

316. HMR 0185
   Undecanoyl Coenzyme A [cytosol] ⇌ Undecanoyl Coenzyme A [mitochondria]

317. Transport of Tiglylglycine, Mitochondrial
   Tiglyl Glycine [mitochondria] → Tiglyl Glycine [cytosol]

318. Transport of 3-Hydroxy-Glutarate, Mitochondrial
   3-Hydroxy-Glutarate [mitochondria] → 3-Hydroxy-Glutarate [cytosol]

319. Transport of Glutaconate, Mitochondrial
   Glutaconate [mitochondria] → Glutaconate [cytosol]

320. Transport of 3-Hydroxy-Isovalerate, Mitochondrial
   3-Hydroxyisovaleric Acid [mitochondria] → 3-Hydroxyisovaleric Acid [cytosol]

321. Transport of 7Z, 10Z-Hexadecadienoic Acid into Cytosol
   H+ [cytosol] + 7Z,10Z-Hexadecadienoic Acid [mitochondria] → H+ [mitochondria] + 7Z,10Z-Hexadecadienoic Acid [cytosol]
   Genes: UCP1

322. Transport of Trans-Delta-2-Heptadecanoic Acid, Mitochondrial
   H+ [cytosol] + Trans-Delta-2-Heptadecanoic Acid [mitochondria] → H+ [mitochondria] + Trans-Delta-2-Heptadecanoic Acid [cytosol]
   Genes: UCP1

323. Transport of 5, 8, 11, 14, 17-Eicosapentenoic Acid, Mitochondrial
   5,8,11,14,17-Eicosapentenoic Acid [mitochondria] + H+ [cytosol] → 5,8,11,14,17-Eicosapentenoic Acid [cytosol] + H+ [mitochondria]
   Genes: UCP1

324. HMR 1752
   TetraHCA [mitochondria] → TetraHCA [cytosol]

325. HMR 1764
   27-Hydroxycholesterol [cytosol] ⇌ 27-Hydroxycholesterol [mitochondria]

326. Fatty Acid Intracellular Transport, Mitochondrial
   Tetracosatetraenoyl coenzyme A [cytosol] ⇌ Tetracosatetraenoyl coenzyme A [mitochondria]

327. Fatty Acid Intracellular Transport, Mitochondrial
   Tetracosapentaenoyl coenzyme A, n-6 [cytosol] ⇌ Tetracosapentaenoyl coenzyme A, n-6 [mitochondria]

328. HMR 0962
   5-Hydroperoxy-6-trans-8,11,14-cis-eicosatetraenoate [cytosol] ⇌ 5-Hydroperoxy-6-trans-8,11,14-cis-eicosatetraenoate [mitochondria]

329. HMR 1243
   20-COOH-10,11-dihydro-LTB4 [cytosol] ⇌ 20-COOH-10,11-dihydro-LTB4 [mitochondria]

330. Cholate Coenzyme A Ligase
   3alpha,7alpha,12alpha-Trihydroxy-5beta-cholestanoate [cytosol] ⇌ 3alpha,7alpha,12alpha-Trihydroxy-5beta-cholestanoate [mitochondria]
   Genes: SLC27A5 or SLC27A2

331. HMR 2127
   1-alpha,25-Dihydroxyvitamin D3 [cytosol] ⇌ 1-alpha,25-Dihydroxyvitamin D3 [mitochondria]

332. HMR 7757
   H+ [cytosol] + Succinyl-CoA [cytosol] ⇌ H+ [mitochondria] + Succinyl-CoA [mitochondria]
   Genes: DBI

333. HMR 7758
   Choloyl-CoA(4-) [cytosol] + H+ [cytosol] ⇌ Choloyl-CoA(4-) [mitochondria] + H+ [mitochondria]
   Genes: DBI

334. HMR 8505
   L-Lactaldehyde [cytosol] ⇌ L-Lactaldehyde [mitochondria]

335. HMR 8510
   (R)-S-Lactoylglutathione [cytosol] ⇌ (R)-S-Lactoylglutathione [mitochondria]

336. Indole 3 acetaldehyde mitochondrial transport via diffusion
   Indole 3 acetaldehyde [cytosol] ⇌ Indole 3 acetaldehyde [mitochondria]
   MetaNetX MNXR100791

337. Iron  II  uptake  mitochondrial
   Fe2+ [cytosol] → Fe2+ [mitochondria]
   Genes: SLC25A37 or SLC25A28
   Rhea 28488, 28487; MetaNetX MNXR99505

338. HMR 8776
   Hydroxypyruvate [cytosol] ⇌ Hydroxypyruvate [mitochondria]

339. HMR 9019
   CDP [cytosol] → CDP [mitochondria]

340. HMR 9174
   Itaconate [cytosol] ⇌ Itaconate [mitochondria]

341. DCMPtm
   DCMP [mitochondria] ⇌ DCMP [cytosol]

342. Htmi
   H+ [inner mitochondrial compartment] → H+ [mitochondria]
   Genes: SLC25A14 or UCP3 or UCP3 or UCP2 or SLC25A14 or UCP1 or SLC25A27

343. 1A25HVITD2tm
   1-alpha,25-Dihydroxyvitamin D2 [mitochondria] ⇌ 1-alpha,25-Dihydroxyvitamin D2 [cytosol]

344. Iron (II) transport
   Fe2+ [cytosol] + H+ [cytosol] → Fe2+ [mitochondria] + H+ [mitochondria]
   Rhea 29579, 29582; MetaNetX MNXR99501

345. Glyoxylate transport, mitochondrial
   Glyoxylate [cytosol] ⇌ Glyoxylate [mitochondria]
   Rhea 29726, 29724; MetaNetX MNXR100306

346. Glycine betaine transport via diffusion (mitochondria to cytosol)
   Glycine betaine [mitochondria] ⇌ Glycine betaine [cytosol]
   Rhea 28945, 28944; MetaNetX MNXR100317

347. Glycerol 3 phosphate shuttle
   Glycerol 3-phosphate [cytosol] → Glycerol 3-phosphate [mitochondria]
   Rhea 34969, 34967; MetaNetX MNXR100308

348. Glycerol transport
   Glycerol [cytosol] ⇌ Glycerol [mitochondria]
   Rhea 29676, 29678; MetaNetX MNXR100343

349. H2O transport  mitochondrial
   H2O [cytosol] ⇌ H2O [mitochondria]
   Genes: AQP8
   Rhea 29668, 29669; MetaNetX MNXR98641

350. Leucine mitochondrial transport
   L-Leucine [cytosol] ⇌ L-Leucine [mitochondria]
   MetaNetX MNXR101057

351. L lactate transport  mitochondrial
   H+ [cytosol] + L-Lactate [cytosol] → H+ [mitochondria] + L-Lactate [mitochondria]
   Genes: SLC16A1
   Rhea 29418, 29415; MetaNetX MNXR101277

352. N-acetyl-L-aspartate transport (mitochondria to cytosol)
   N-Acetyl-L-aspartate [mitochondria] → N-Acetyl-L-aspartate [cytosol]
   MetaNetX MNXR138648

353. O2 transport  diffusion
   O2 [cytosol] ⇌ O2 [mitochondria]
   MetaNetX MNXR102090

354. Phosphatidylethanolamine scramblase
   Phosphatidylethanolamine (homo sapiens) [cytosol] ⇌ Phosphatidylethanolamine (homo sapiens) [mitochondria]
   MetaNetX MNXR102505

355. Phosphatidylethanolamine flippase
   ATP [cytosol] + H2O [cytosol] + Phosphatidylethanolamine (homo sapiens) [cytosol] → ADP [cytosol] + H+ [cytosol] + Phosphatidylethanolamine (homo sapiens) [mitochondria] + Phosphate [cytosol]
   Genes: ATP8A1 or ATP10A
   MetaNetX MNXR102479

356. Propanoate transport, mitochondria
   Propionate (n-C3:0) [cytosol] → Propionate (n-C3:0) [mitochondria]
   MetaNetX MNXR103094

357. Pregnenolone intracellular transport
   Prgnlone c [cytosol] ⇌ Prgnlone c [mitochondria]
   MetaNetX MNXR103167

358. Pyruvate mitochondrial transport via proton symport
   H+ [cytosol] + Pyruvate [cytosol] → H+ [mitochondria] + Pyruvate [mitochondria]
   Genes: SLC16A1
   MetaNetX MNXR103385

359. Sarcosine transport (mitochondrial)
   Sarcosine [cytosol] → Sarcosine [mitochondria]
   MetaNetX MNXR104273

360. Thiamine diphosphate transport in via anion antiport, mitochondria
   2 H2O [mitochondria] + Thiamine diphosphate [cytosol] → 2 H2O [cytosol] + Thiamine diphosphate [mitochondria]
   MetaNetX MNXR104824

361. Valine reversible mitochondrial transport
   L-Valine [cytosol] ⇌ L-Valine [mitochondria]
   Rhea 29706, 29703; MetaNetX MNXR105190

362. NH3 mitochondrial transport
   Ammonium [cytosol] ⇌ Ammonium [mitochondria]
   Rhea 28749, 28748; MetaNetX MNXR101950

363. Facilitated diffusion
   DGMP [mitochondria] → DGMP [cytosol]
   MetaNetX MNXR97322

364. Facilitated diffusion
   Pantetheine [mitochondria] ⇌ Pantetheine [cytosol]
   MetaNetX MNXR105410

365. Postulated transport reaction
   3alpha,7alpha,26-Trihydroxy-5beta-cholestane [mitochondria] ⇌ 3alpha,7alpha,26-Trihydroxy-5beta-cholestane [cytosol]
   MetaNetX MNXR105426

366. Vesicular transport
   L-Tyrosine [cytosol] → L-Tyrosine [mitochondria]
   MetaNetX MNXR105002

367. Biosynthesis of Steroids Enzyme Catalyzed
   4Alpha-Methylzymosterol + 2 H2O → CO2 + 6 H+ + Zymosterol  (endoplasmic reticulum)

368. Methionine transport, mitochondria
   L-Methionine [cytosol] → L-Methionine [mitochondria]
   MetaNetX MNXR101493

369. Transport reaction
   L-Threonine [cytosol] → L-Threonine [mitochondria]
   Rhea 35022, 35020; MetaNetX MNXR104852

370. Transport of N-Acetyl-Tyrosine into Cytosol
   N-Acetyl-Tyrosine [mitochondria] → N-Acetyl-Tyrosine [cytosol]

371. Transport of 3-Methoxy-Tyrosine into Mitochondrial
   3-O-methyldopa [cytosol] → 3-O-methyldopa [mitochondria]

372. Transport of Acetyl-Vanilalanine
   N-Acetylvanilalanine [mitochondria] → N-Acetylvanilalanine [cytosol]

373. Transport of 2-Methyl-3-Hydroxy-Butyrate, Mitochondrial
   2-Methyl-3-Hydroxy-Butyrate [mitochondria] → 2-Methyl-3-Hydroxy-Butyrate [cytosol]

374. Indole 3 acetate mitochondrial transport via diffusion
   Indole 3 acetate [cytosol] ⇌ Indole 3 acetate [mitochondria]
   MetaNetX MNXR100833

375. Aspartate-glutamate mitochondrial shuttle
   L-Aspartate [mitochondria] + L-Glutamate [cytosol] + H+ [cytosol] → L-Aspartate [cytosol] + L-Glutamate [mitochondria] + H+ [mitochondria]
   Genes: SLC25A12 or SLC25A13
   MetaNetX MNXR96084

376. Cysteinesulfinate-aspartate mitochondrial shuttle
   3-Sulfino-L-alanine [mitochondria] + L-Aspartate [cytosol] ⇌ 3-Sulfino-L-alanine [cytosol] + L-Aspartate [mitochondria]
   Genes: SLC25A13 or SLC25A12
   MetaNetX MNXR94977

377. Amino acid transporter (glu-L), mitochondrial
   L-Glutamate [cytosol] + H+ [cytosol] ⇌ L-Glutamate [mitochondria] + H+ [mitochondria]
   Genes: SLC25A18 or SLC25A12 or SLC25A22 or SLC25A13
   MetaNetX MNXR100300

378. Facilitated diffusion
   L-Glutamate [mitochondria] + L-Proline [cytosol] → L-Glutamate [cytosol] + L-Proline [mitochondria]
   MetaNetX MNXR105403

379. HMR 3864
   3-Sulfino-L-alanine [mitochondria] + L-Glutamate [cytosol] + H+ [cytosol] → 3-Sulfino-L-alanine [cytosol] + L-Glutamate [mitochondria] + H+ [mitochondria]
   Genes: SLC25A13 or SLC25A12

380. Citrulline transport via diffusion, mitochondria
   L-Citrulline [mitochondria] ⇌ L-Citrulline [cytosol]
   Genes: SLC25A2 or SLC25A15
   MetaNetX MNXR96735

381. Ornithine mitochondrial transport exchange with citruline
   L-Citrulline [cytosol] + H+ [cytosol] + Ornithine [mitochondria] ⇌ L-Citrulline [mitochondria] + H+ [mitochondria] + Ornithine [cytosol]
   Genes: SLC25A15 or SLC25A2
   MetaNetX MNXR102226

382. Mitochondrial Carrier (MC) TCDB:2.A.29.19.1
   L-Arginine [cytosol] + L-Citrulline [mitochondria] + H+ [cytosol] → L-Arginine [mitochondria] + L-Citrulline [cytosol] + H+ [mitochondria]
   Genes: SLC25A2
   MetaNetX MNXR106290

383. Mitochondrial Carrier (MC) TCDB:2.A.29.19.1
   L-Arginine [mitochondria] + H+ [cytosol] + L-Lysine [cytosol] → L-Arginine [cytosol] + H+ [mitochondria] + L-Lysine [mitochondria]
   Genes: SLC25A2
   MetaNetX MNXR106279

384. Mitochondrial Carrier (MC) TCDB:2.A.29.19.1
   L-Arginine [cytosol] + H+ [cytosol] + Ornithine [mitochondria] → L-Arginine [mitochondria] + H+ [mitochondria] + Ornithine [cytosol]
   Genes: SLC25A2
   MetaNetX MNXR106283

385. Mitochondrial Carrier (MC) TCDB:2.A.29.19.1
   L-Arginine [mitochondria] + H+ [cytosol] + Ornithine [cytosol] → L-Arginine [cytosol] + H+ [mitochondria] + Ornithine [mitochondria]
   Genes: SLC25A2
   MetaNetX MNXR106280

386. Mitochondrial Carrier (MC) TCDB:2.A.29.19.1
   L-Arginine [cytosol] + H+ [cytosol] + L-Histidine [mitochondria] → L-Arginine [mitochondria] + H+ [mitochondria] + L-Histidine [cytosol]
   Genes: SLC25A2
   MetaNetX MNXR106286

387. Arginine mitochondrial transport via ornithine carrier
   L-Arginine [cytosol] + H+ [mitochondria] ⇌ L-Arginine [mitochondria] + H+ [cytosol]
   Genes: SLC25A2 or SLC25A15
   MetaNetX MNXR95954

388. Mitochondrial Carrier (MC) TCDB:2.A.29.19.1
   L-Arginine [mitochondria] + H+ [cytosol] + L-Histidine [cytosol] → L-Arginine [cytosol] + H+ [mitochondria] + L-Histidine [mitochondria]
   Genes: SLC25A2
   MetaNetX MNXR100651

389. Mitochondrial Carrier (MC) TCDB:2.A.29.19.1
   L-Arginine [cytosol] + H+ [cytosol] + L-Lysine [mitochondria] → L-Arginine [mitochondria] + H+ [mitochondria] + L-Lysine [cytosol]
   Genes: SLC25A2
   MetaNetX MNXR106275

390. Mitochondrial Carrier (MC) TCDB:2.A.29.19.1
   L-Arginine [mitochondria] + L-Citrulline [cytosol] + H+ [cytosol] → L-Arginine [cytosol] + L-Citrulline [mitochondria] + H+ [mitochondria]
   Genes: SLC25A2
   MetaNetX MNXR106281

391. Mitochondrial Carrier (Mc) Tcdb:2.A.29.19.1
   L-Citrulline [mitochondria] + H+ [cytosol] + Ornithine [cytosol] → L-Citrulline [cytosol] + H+ [mitochondria] + Ornithine [mitochondria]
   Genes: SLC25A2

392. Mitochondrial Carrier (MC) TCDB:2.A.29.19.1
   L-Citrulline [cytosol] + H+ [cytosol] + L-Histidine [mitochondria] → L-Citrulline [mitochondria] + H+ [mitochondria] + L-Histidine [cytosol]
   Genes: SLC25A2
   MetaNetX MNXR106288

393. Mitochondrial Carrier (MC) TCDB:2.A.29.19.1
   L-Citrulline [mitochondria] + H+ [cytosol] + L-Lysine [cytosol] → L-Citrulline [cytosol] + H+ [mitochondria] + L-Lysine [mitochondria]
   Genes: SLC25A2
   MetaNetX MNXR106289

394. Mitochondrial Carrier (MC) TCDB:2.A.29.19.1
   L-Citrulline [cytosol] + H+ [cytosol] + L-Lysine [mitochondria] → L-Citrulline [mitochondria] + H+ [mitochondria] + L-Lysine [cytosol]
   Genes: SLC25A2
   MetaNetX MNXR106278

395. Mitochondrial Carrier (MC) TCDB:2.A.29.19.1
   L-Citrulline [mitochondria] + H+ [cytosol] + L-Histidine [cytosol] → L-Citrulline [cytosol] + H+ [mitochondria] + L-Histidine [mitochondria]
   Genes: SLC25A2
   MetaNetX MNXR106291

396. Mitochondrial Carrier (MC) TCDB:2.A.29.19.1
   H+ [cytosol] + L-Histidine [mitochondria] + Ornithine [cytosol] → H+ [mitochondria] + L-Histidine [cytosol] + Ornithine [mitochondria]
   Genes: SLC25A2
   MetaNetX MNXR106287

397. Mitochondrial Carrier (MC) TCDB:2.A.29.19.1
   H+ [cytosol] + L-Histidine [cytosol] + Ornithine [mitochondria] → H+ [mitochondria] + L-Histidine [mitochondria] + Ornithine [cytosol]
   Genes: SLC25A2
   MetaNetX MNXR106284

398. Mitochondrial Carrier (MC) TCDB:2.A.29.19.1
   H+ [cytosol] + L-Histidine [mitochondria] + L-Lysine [cytosol] → H+ [mitochondria] + L-Histidine [cytosol] + L-Lysine [mitochondria]
   Genes: SLC25A2
   MetaNetX MNXR106285

399. Mitochondrial Carrier (MC) TCDB:2.A.29.19.1
   H+ [cytosol] + L-Histidine [cytosol] + L-Lysine [mitochondria] → H+ [mitochondria] + L-Histidine [mitochondria] + L-Lysine [cytosol]
   Genes: SLC25A2
   MetaNetX MNXR106277

400. Mitochondrial Carrier (MC) TCDB:2.A.29.19.1
   H+ [cytosol] + L-Histidine [mitochondria] → H+ [mitochondria] + L-Histidine [cytosol]
   Genes: SLC25A2
   MetaNetX MNXR100647

401. Histidine mitochondrial transport via proton symport
   H+ [cytosol] + L-Histidine [cytosol] → H+ [mitochondria] + L-Histidine [mitochondria]
   Genes: SLC25A2
   Rhea 37049, 37050; MetaNetX MNXR100645

402. Lysine mitochondrial transport via ornithine carrier
   H+ [mitochondria] + L-Lysine [cytosol] ⇌ H+ [cytosol] + L-Lysine [mitochondria]
   Genes: SLC25A2 or SLC25A15
   MetaNetX MNXR101267

403. Mitochondrial Carrier (MC) TCDB:2.A.29.19.1
   H+ [cytosol] + L-Lysine [mitochondria] + Ornithine [cytosol] → H+ [mitochondria] + L-Lysine [cytosol] + Ornithine [mitochondria]
   Genes: SLC25A2
   MetaNetX MNXR106276

404. Mitochondrial Carrier (MC) TCDB:2.A.29.19.1
   H+ [cytosol] + L-Lysine [cytosol] + Ornithine [mitochondria] → H+ [mitochondria] + L-Lysine [mitochondria] + Ornithine [cytosol]
   Genes: SLC25A2
   MetaNetX MNXR106282

405. Ornithine mitochondrial transport via proton antiport
   H+ [cytosol] + Ornithine [mitochondria] ⇌ H+ [mitochondria] + Ornithine [cytosol]
   Genes: SLC25A2 or SLC25A15
   MetaNetX MNXR102225

406. DADP transport via dCDP antiport
   DADP [cytosol] + DCDP [mitochondria] → DADP [mitochondria] + DCDP [cytosol]
   Genes: SLC25A19
   MetaNetX MNXR97628

407. DUDP transport via dADP antiport
   DADP [mitochondria] + DUDP [cytosol] → DADP [cytosol] + DUDP [mitochondria]
   Genes: SLC25A19
   MetaNetX MNXR97634

408. DADP transport via dGDP antiport
   DADP [cytosol] + DGDP [mitochondria] → DADP [mitochondria] + DGDP [cytosol]
   Genes: SLC25A19
   MetaNetX MNXR97629

409. DUTP transport via dADP antiport
   DADP [mitochondria] + DUTP [cytosol] → DADP [cytosol] + DUTP [mitochondria]
   Genes: SLC25A19
   MetaNetX MNXR97653

410. DADP transport via ATP antiport
   ATP [mitochondria] + DADP [cytosol] → ATP [cytosol] + DADP [mitochondria]
   Genes: SLC25A19
   MetaNetX MNXR97631

411. DTTP transport via dADP antiport
   DADP [mitochondria] + DTTP [cytosol] → DADP [cytosol] + DTTP [mitochondria]
   Genes: SLC25A19
   MetaNetX MNXR97662

412. DADP transport via ADP antiport
   ADP [mitochondria] + DADP [cytosol] → ADP [cytosol] + DADP [mitochondria]
   Genes: SLC25A19
   MetaNetX MNXR97630

413. DGTP transport via dADP antiport
   DADP [mitochondria] + DGTP [cytosol] → DADP [cytosol] + DGTP [mitochondria]
   Genes: SLC25A19
   MetaNetX MNXR97672

414. DTDP transport via dADP antiport
   DADP [mitochondria] + DTDP [cytosol] → DADP [cytosol] + DTDP [mitochondria]
   Genes: SLC25A19
   MetaNetX MNXR97642

415. DUDP transport via dTDP antiport
   DTDP [mitochondria] + DUDP [cytosol] → DTDP [cytosol] + DUDP [mitochondria]
   Genes: SLC25A19
   MetaNetX MNXR97632

416. DTDP transport via ATP antiport
   ATP [mitochondria] + DTDP [cytosol] → ATP [cytosol] + DTDP [mitochondria]
   Genes: SLC25A19
   MetaNetX MNXR97639

417. DUTP transport via dTDP antiport
   DTDP [mitochondria] + DUTP [cytosol] → DTDP [cytosol] + DUTP [mitochondria]
   Genes: SLC25A19
   MetaNetX MNXR97649

418. DTDP transport via ADP antiport
   ADP [mitochondria] + DTDP [cytosol] → ADP [cytosol] + DTDP [mitochondria]
   Genes: SLC25A19
   MetaNetX MNXR97640

419. DATP transport via dTDP antiport
   DATP [cytosol] + DTDP [mitochondria] → DATP [mitochondria] + DTDP [cytosol]
   Genes: SLC25A19
   MetaNetX MNXR97673

420. DTDP transport via dCDP antiport
   DCDP [mitochondria] + DTDP [cytosol] → DCDP [cytosol] + DTDP [mitochondria]
   Genes: SLC25A19
   MetaNetX MNXR97643

421. DCDP transport via dGDP antiport
   DCDP [cytosol] + DGDP [mitochondria] → DCDP [mitochondria] + DGDP [cytosol]
   Genes: SLC25A19
   MetaNetX MNXR97644

422. DUDP transport via dCDP antiport
   DCDP [mitochondria] + DUDP [cytosol] → DCDP [cytosol] + DUDP [mitochondria]
   Genes: SLC25A19
   MetaNetX MNXR97635

423. DCDP transport via ADP antiport
   ADP [mitochondria] + DCDP [cytosol] → ADP [cytosol] + DCDP [mitochondria]
   Genes: SLC25A19
   MetaNetX MNXR97646

424. DTTP transport via dCDP antiport
   DCDP [mitochondria] + DTTP [cytosol] → DCDP [cytosol] + DTTP [mitochondria]
   Genes: SLC25A19
   MetaNetX MNXR97664

425. DCDP transport via ATP antiport
   ATP [mitochondria] + DCDP [cytosol] → ATP [cytosol] + DCDP [mitochondria]
   Genes: SLC25A19
   MetaNetX MNXR97647

426. DGTP transport via dCDP antiport
   DCDP [mitochondria] + DGTP [cytosol] → DCDP [cytosol] + DGTP [mitochondria]
   Genes: SLC25A19
   MetaNetX MNXR97676

427. DATP transport via dCDP antiport
   DATP [cytosol] + DCDP [mitochondria] → DATP [mitochondria] + DCDP [cytosol]
   Genes: SLC25A19
   MetaNetX MNXR97652

428. DUTP transport via dCDP antiport
   DCDP [mitochondria] + DUTP [cytosol] → DCDP [cytosol] + DUTP [mitochondria]
   Genes: SLC25A19
   MetaNetX MNXR97654

429. Deoxynucleotide carrier (dctp), mitochondrial
   DCDP [mitochondria] + DCTP [cytosol] → DCDP [cytosol] + DCTP [mitochondria]
   Genes: SLC25A19
   MetaNetX MNXR97204

430. DUTP transport via dUDP antiport
   DUDP [mitochondria] + DUTP [cytosol] → DUDP [cytosol] + DUTP [mitochondria]
   Genes: SLC25A19
   MetaNetX MNXR97650

431. DUDP transport via dGDP antiport
   DGDP [mitochondria] + DUDP [cytosol] → DGDP [cytosol] + DUDP [mitochondria]
   Genes: SLC25A19
   MetaNetX MNXR97633

432. DGDP transport via ATP antiport
   ATP [mitochondria] + DGDP [cytosol] → ATP [cytosol] + DGDP [mitochondria]
   Genes: SLC25A19
   MetaNetX MNXR97648

433. DUTP transport via dGDP antiport
   DGDP [mitochondria] + DUTP [cytosol] → DGDP [cytosol] + DUTP [mitochondria]
   Genes: SLC25A19
   MetaNetX MNXR97651

434. Mitochondrial Carrier (MC) TCDB:2.A.29.16.1
   ADP [mitochondria] + DGDP [cytosol] → ADP [cytosol] + DGDP [mitochondria]
   Genes: SLC25A19
   MetaNetX MNXR106294

435. DGTP transport via dGDP antiport
   DGDP [mitochondria] + DGTP [cytosol] → DGDP [cytosol] + DGTP [mitochondria]
   Genes: SLC25A19
   MetaNetX MNXR97327

436. DATP transport via dGDP antiport
   DATP [cytosol] + DGDP [mitochondria] → DATP [mitochondria] + DGDP [cytosol]
   Genes: SLC25A19
   MetaNetX MNXR97677

437. DTDP transport via dGTP antiport
   DGDP [mitochondria] + DTDP [cytosol] → DGDP [cytosol] + DTDP [mitochondria]
   Genes: SLC25A19
   MetaNetX MNXR97641

438. DGTP transport via dTDP antiport
   DGTP [cytosol] + DTDP [mitochondria] → DGTP [mitochondria] + DTDP [cytosol]
   Genes: SLC25A19
   MetaNetX MNXR97675

439. Deoxynucleotide carrier (dttp), mitochondrial
   DTDP [mitochondria] + DTTP [cytosol] → DTDP [cytosol] + DTTP [mitochondria]
   Genes: SLC25A19
   MetaNetX MNXR97660

440. DTTP transport via dGDP antiport
   DGDP [mitochondria] + DTTP [cytosol] → DGDP [cytosol] + DTTP [mitochondria]
   Genes: SLC25A19
   MetaNetX MNXR97661

441. DCTP transport via dGDP antiport
   DCTP [cytosol] + DGDP [mitochondria] → DCTP [mitochondria] + DGDP [cytosol]
   Genes: SLC25A19
   MetaNetX MNXR97666

442. DCTP transport via dUDP antiport
   DCTP [cytosol] + DUDP [mitochondria] → DCTP [mitochondria] + DUDP [cytosol]
   Genes: SLC25A19
   MetaNetX MNXR97665

443. DUDP transport via ADP antiport
   ADP [mitochondria] + DUDP [cytosol] → ADP [cytosol] + DUDP [mitochondria]
   Genes: SLC25A19
   MetaNetX MNXR97636

444. DGTP transport via dUDP antiport
   DGTP [cytosol] + DUDP [mitochondria] → DGTP [mitochondria] + DUDP [cytosol]
   Genes: SLC25A19
   MetaNetX MNXR97674

445. DUDP transport via ATP antiport
   ATP [mitochondria] + DUDP [cytosol] → ATP [cytosol] + DUDP [mitochondria]
   Genes: SLC25A19
   MetaNetX MNXR97637

446. DTTP transport via dUDP antiport
   DTTP [cytosol] + DUDP [mitochondria] → DTTP [mitochondria] + DUDP [cytosol]
   Genes: SLC25A19
   MetaNetX MNXR97659

447. DATP transport via dUDP antiport
   DATP [cytosol] + DUDP [mitochondria] → DATP [mitochondria] + DUDP [cytosol]
   Genes: SLC25A19
   MetaNetX MNXR97663

448. DCTP transport via dADP antiport
   DADP [mitochondria] + DCTP [cytosol] → DADP [cytosol] + DCTP [mitochondria]
   Genes: SLC25A19
   MetaNetX MNXR97667

449. Deoxynucleotide carrier (datp), mitochondrial
   DADP [mitochondria] + DATP [cytosol] → DADP [cytosol] + DATP [mitochondria]
   Genes: SLC25A19
   MetaNetX MNXR97175

450. TCDB:2.A.1.13.5 TCDB:2.A.1.13.1
   2-Oxobutanoate [cytosol] + H+ [cytosol] → 2-Oxobutanoate [mitochondria] + H+ [mitochondria]
   Genes: SLC16A7 or SLC16A1
   MetaNetX MNXR94813

451. TCDB:2.A.1.13.5 TCDB:2.A.1.13.1
   2-Oxobutanoate [mitochondria] + H+ [cytosol] → 2-Oxobutanoate [cytosol] + H+ [mitochondria]
   Genes: SLC16A7 or SLC16A1
   MetaNetX MNXR105472

452. Phenylalanine mitochondrial transport via proton symport
   H+ [cytosol] + L-Phenylalanine [cytosol] → H+ [mitochondria] + L-Phenylalanine [mitochondria]
   Rhea 28926, 28923; MetaNetX MNXR102635

453. Transport reaction
   H+ [cytosol] + L-Phenylalanine [mitochondria] → H+ [mitochondria] + L-Phenylalanine [cytosol]
   MetaNetX MNXR105473

Subsystem: Transport, mitochondrial